# de-etiolated-1
KEGG ortholog K10571
Symbol: DET1

Pathways:
  Ubiquitin mediated proteolysis (map04120)

Functional classification:
  KEGG Orthology (KO) > Brite Hierarchies > Protein families: genetic information processing > Ubiquitin system
  Ubiquitin system > Ubiquitin ligases (E3) > Multi subunit type E3 > Cul4 complex > Target recognizing subunit (DCAF)

Genes in model organisms:
  Homo sapiens (human): DET1
  Mus musculus (house mouse): Det1
  Drosophila melanogaster (fruit fly): abo
  Arabidopsis thaliana (thale cress): DET1
  Rattus norvegicus (rat): Det1
  Danio rerio (zebrafish): det1
  Oryza sativa japonica (Japanese rice): 4326296

References:
  Lee J and Zhou P. DCAFs, the missing link of the CUL4-DDB1 ubiquitin ligase. Mol Cell 26:775-80 (2007) doi:10.1016/j.molcel.2007.06.001
  Wertz IE et al. Human De-etiolated-1 regulates c-Jun by assembling a CUL4A ubiquitin ligase. Science 303:1371-4 (2004) doi:10.1126/science.1093549
